a medium-chain fatty acyl-AMP + holo-[ACP] = a medium-chain fatty acyl-[ACP] + AMP + H(+)
Rhea reaction RHEA:63636

Left side:
- a medium-chain fatty acyl-AMP [medium-chain fatty acyl-AMP(1−)]: CHEBI:141140; formula C11H12N5O8PR, charge -1; SMILES *C(=O)OP(=O)([O-])OC[C@H]1O[C@@H](n2cnc3c(N)ncnc32)[C@H](O)[C@@H]1O
- holo-[ACP]: GENERIC:9685; reactive part O-(pantetheine-4'-phosphoryl)-L-serine residue (CHEBI:64479)
Right side:
- a medium-chain fatty acyl-[ACP]: GENERIC:12681; reactive part O-[S-(medium-chain fatty acyl)pantetheine-4'-phosphoryl]serine residue (CHEBI:133242)
- AMP [adenosine 5'-monophosphate(2−)]: CHEBI:456215; formula C10H12N5O7P, charge -2; SMILES Nc1ncnc2c1ncn2[C@@H]1O[C@H](COP(=O)([O-])[O-])[C@@H](O)[C@H]1O
- H(+) [hydron]: CHEBI:15378; formula H, charge 1; SMILES [H+]
Reaction SMILES (left to right): *C(=O)OP(=O)([O-])OC[C@H]1O[C@@H](N2/C=N\C3=C2N=CN=C3N)[C@H](O)[C@@H]1O.*N[C@@H](COP(=O)([O-])OCC(C)(C)[C@@H](O)C(=O)NCCC(=O)NCCS)C(*)=O>>*N[C@@H](COP(=O)([O-])OCC(C)(C)[C@@H](O)C(=O)NCCC(=O)NCCSC(*)=O)C(*)=O.NC1=NC=NC2=C1N=CN2[C@@H]1O[C@H](COP(=O)([O-])[O-])[C@@H](O)[C@H]1O.[H+]
Status: approved, chemically balanced.
Comment: RHEA:63636 part of RHEA:50460
General form of 3 reaction(s):
- dodecanoyl-AMP + holo-[ACP] = dodecanoyl-[ACP] + AMP + H(+) (RHEA:46504)
- octanoyl-AMP + holo-[ACP] = octanoyl-[ACP] + AMP + H(+) (RHEA:65000)
- decanoyl-AMP + holo-[ACP] = decanoyl-[ACP] + AMP + H(+) (RHEA:65012)

Enzymes curated in Swiss-Prot (5 proteins, 5 organisms):
- Moorena producens (strain JHB): jamA, Medium-chain-fatty-acid--[acyl-carrier-protein] ligase JamA (Q6E7K9; physiological direction left-to-right; curator inference; PMID:15217615)
- Mycobacterium tuberculosis (strain ATCC 25618 / H37Rv): fadD10, Medium/long-chain-fatty-acid--[acyl-carrier-protein] ligase FadD10 (P9WQ55; physiological direction left-to-right; curator inference; PMID:22451903, PMID:23625916)
- Mycobacterium tuberculosis (strain CDC 1551 / Oshkosh): fadD10, Medium/long-chain-fatty-acid--[acyl-carrier-protein] ligase FadD10 (P9WQ54; physiological direction left-to-right; by similarity)
- Streptomyces coeruleorubidus: scoC, Fatty acid--[acyl-carrier-protein] ligase ScoC (P0DX14; physiological direction left-to-right; curator inference; PMID:28634299)
- Teredinibacter turnerae (strain ATCC 39867 / T7901): ttuA, Medium-chain-fatty-acid--[acyl-carrier-protein] ligase TtuA (C5BK10; curator inference; PMID:26441143)
